Regulated entity: SNX9
Type: protein
Organism: Homo sapiens
Identifier: Q9Y5X1
Protein name: Sorting nexin-9

Curated causal relations that act on it:
- TNK2 (Activated CDC42 kinase 1) up-regulates SNX9 by phosphorylation.
  Evidence (PMID 16316319; Homo sapiens): We have previously shown that sh3px1, phosphorylated by ack2 (activated cdc42-associated tyrosine kinase 2), regulates the degradation of egf (epidermal growth factor) receptor.